# (15:1)-Cardanol
KEGG compound C10785
Also called: 3-[(Z)-8-Pentadecenyl]phenol

Properties
- Formula: C21H34O
- Exact mass: 302.2610
- Mol weight: 302.49

Classification
- Lipids > PK  Polyketides > PK15 Phenolic lipids > PK1501 Alkyl phenols and derivatives

Cross-references
- CAS: 501-26-8
- PubChem: 12968
- LIPIDMAPS: LMPK15010007
- KNApSAcK: C00002643
- NIKKAJI: J167.345I
